Relations of Homo sapiens SUMO1 in PhosphoSitePlus, through Pathway Commons

SUMO1 has its phosphorylation controlled by AKT1 [PMID 25867063, 27251275].